# PA2G4
Organism: Homo sapiens
Protein name: Proliferation-associated protein 2G4

Receptors in cell-cell communication lists:
1. ERBB3 (Receptor tyrosine-protein kinase erbB-3): listed by Cellinker (via LIANA)